Relations of Homo sapiens RAB38 in Comparative Toxicogenomics Database, through Pathway Commons
Gene-to-gene relations here were derived automatically, often by joining two papers through a shared chemical. They need not mean that one gene acts on the other.

RAB38 has its expression controlled by NOG [PMID 27188386]; TGFB1 [PMID 30165855].
RAB38 is affected by 17beta-estradiol [PMID 30165855]; 2,3,7,8-tetrachlorodibenzodioxine [PMID 22298810, 29704546]; BKM120 [PMID 36139627]; CGP 52608 [PMID 28238834]; CH-223191 [PMID 29704546]; FR900359 [PMID 37730182]; N(alpha)-methyl-L-tryptophan [PMID 31054353]; aflatoxin B1 [PMID 27153756]; all-trans-retinoic acid [PMID 33167477]; benzo[a]pyrene [PMID 20064835, 27901495, 30453624]; butan-1-ol [PMID 29432896]; chloropicrin [PMID 26352163]; dorsomorphin [PMID 27188386]; isobutanol [PMID 29432896]; isotretinoin [PMID 20436886]; methylmercury chloride [PMID 23179753]; paracetamol [PMID 22230336]; potassium chromate [PMID 22714537]; silicon dioxide [PMID 25351596, 25895662]; sodium arsenite [PMID 28595984, 34032870]; sotorasib [PMID 36139627]; thapsigargin [PMID 29453283]; trametinib [PMID 36139627]; triclosan [PMID 30510588]; valproic acid [PMID 17292431, 23179753, 25979313, 26272509, 27188386, 29154799].
RAB38 is affected by vorinostat [PMID 27188386].
RAB38 is in a complex with RORA.